Pathway figure: Progress of protein synthesis factors eIFs, eEFs and eRFs in inflammatory bowel disease and colorectal cancer pathogenesis
Paper: The progress of protein synthesis factors eIFs, eEFs and eRFs in inflammatory bowel disease and colorectal cancer pathogenesis. Conggai Huang, et al. Front Oncol. 2022;12:898966. PMC9659945, F2
Candidate Homo sapiens genes, from OCR of the figure and alias matching: MYC, MTOR, EEF2

Caption: Interplay of mTOR signaling through protein translation. (A) The mTOR signal either goes through the 4eBP bound to eIF4e or through the S6K. mTOR phosphorylation of 4E-BP triggers the release of eIF4e and activates translation initiation. Upregulation of eIF4e triggers direct or Ras-induced VEGF translation. Activation of S6K leads to phosphorylation of eIF4b, which increases the binding affinity to eIF3a and thus promotes the translation of IRES dependent proteins such as myc. Myc in turn promotes the expression of eIF4e at the transcriptional level. S6K can affect the change of elongation. eEF2K is a negative regulator of eEF2, giving mTORC1 the ability to promote translation elongation through S6K. (B) Akt is a downstream molecule of eEF2, which regulates its activity. On the one hand, Akt activates the mTOR signaling pathway by inactivating the upstream regulator of mTOR, TSC2. On the other hand, Akt mediated eEF2 promotes G2/M progression through CDC2 activation.
